OR2W5 (olfactory receptor, family 2, subfamily W, member 5)
Signalling relations curated in SPIKE. Organism: Homo sapiens.

- Member of: Olfactory receptors-F2 (family)